# glvR regulon

Organism: Bacillus subtilis subsp. subtilis str. 168
Source: Abasy Atlas

Activated targets (3):
- glvR (BSU08190), transcriptional activator of the Mal operon: weak evidence
- glvA (BSU08180), 6-phospho-alpha-glucosidase: weak evidence
- malP (BSU08200), PTS maltose transporter subunit IIBC: weak evidence

Regulator gene: BSU08190, transcriptional activator of the Mal operon
